RHBDF1 (Homo sapiens): relations recorded in Comparative Toxicogenomics Database
Gene-to-gene relations here were derived automatically, often by joining two papers through a shared chemical. They need not mean that one gene acts on the other.

RHBDF1 controls expression of ADAM17.
RHBDF1 has its expression controlled by INS [PMID 28628672]; NOG [PMID 27188386].
RHBDF1 is affected by 17beta-estradiol [PMID 19167446, 26865669, 28711546]; 2-methylcholine [PMID 21179406]; 3-isobutyl-1-methyl-7H-xanthine [PMID 28628672]; Arsenic [PMID 21291286]; Copper [PMID 24690739]; Enterolactone [PMID 19167446]; FR900359 [PMID 37730182]; N(alpha)-methyl-L-tryptophan [PMID 31054353]; N-methyl-4-phenylpyridinium [PMID 24810058]; Resveratrol [PMID 19167446, 23557933]; afimoxifene [PMID 21233418]; aflatoxin B1 [PMID 19770486, 21641981]; all-trans-retinoic acid [PMID 23724009]; atrazine [PMID 22378314]; benzo[a]pyrene [PMID 22228805, 27901495, 32234424]; bisphenol A [PMID 28711546]; bisphenol F [PMID 28628672]; caffeine [PMID 35688186]; cobalt dichloride [PMID 19376846]; copper(II) sulfate [PMID 19549813]; coumestrol [PMID 19167446]; cyclosporin A [PMID 25562108]; dexamethasone [PMID 25047013, 28628672]; diethylstilbestrol [PMID 26865669]; disulfiram [PMID 24690739].
RHBDF1 is affected by dorsomorphin [PMID 27188386]; doxorubicin [PMID 29803840]; estrogen [PMID 21233418]; estrone [PMID 26865669]; fulvestrant [PMID 26865669]; genistein [PMID 26865669]; indometacin [PMID 28628672]; mestranol [PMID 26865669]; paracetamol [PMID 22230336]; phenylmercury acetate [PMID 26272509, 27188386]; raloxifene hydrochloride [PMID 26865669]; rotenone [PMID 29955902]; sodium arsenite [PMID 29319823]; sodium dodecyl sulfate [PMID 31734321]; sunitinib [PMID 31533062]; thapsigargin [PMID 22378314]; trichostatin A [PMID 24935251, 26272509, 27188386]; tunicamycin [PMID 22378314]; urethane [PMID 28818685]; valproic acid [PMID 25979313, 28001369, 29154799].